Ortholog: D-lactate dehydratase
KEGG ortholog K18881
Symbol: DJ1D
EC: 4.2.1.130

## Reactions catalysed
  (R)-Lactate <=> Methylglyoxal + H2O (R09796)

## Pathways
  Pyruvate metabolism (map00620)
  Metabolic pathways (map01100)
  Microbial metabolism in diverse environments (map01120)

## Functional classification
  KEGG Orthology (KO) > Brite Hierarchies > Protein families: metabolism > Peptidases and inhibitors
  Enzymes > 4. Lyases > 4.2  Carbon-oxygen lyases > 4.2.1  Hydro-lyases > 4.2.1.130  D-lactate dehydratase
  Peptidases and inhibitors > Cysteine peptidases > Family C56: PfpI endopeptidase family

## Genes in model organisms
  Arabidopsis thaliana (thale cress): YLS5, DJ1D, DJ1F
  Oryza sativa japonica (Japanese rice): 4337361, 4350819

## Cross-references
  GO: 0019172

## References
  Kwon K et al. Novel glyoxalases from Arabidopsis thaliana. FEBS J 280:3328-39 (2013) doi:10.1111/febs.12321
